FcGR stimulation-induced [Ca2+]i increase via Cx43/CD38/cADPR signaling pathway
Connexin-43 Hemichannels Mediate Cyclic ADP-ribose Generation and Its Ca2+-mobilizing Activity by NAD+/Cyclic ADP-ribose Transport. Eun-Kyung Song, et al. J Biol Chem. 2011 Dec 30;286(52):44480-44490. PMC3247979, F7

A model for FcγR stimulation-induced [Ca2+]i increase via Cx43/CD38/cADPR signaling pathway. FcγR stimulation activates PKA, which causes Cx43 phosphorylation. Cx43 phosphorylation induces NAD+ secretion. Extracellular NAD+ is converted into cADPR, which is imported into cytosol via Cx43 and increases [Ca2+]i via RYR.

Automatic matches of the figure's words to Homo sapiens gene names (unchecked): CD38, GJA1, WDTC1, ATP8A2, PRKAR1A, PRKAR1B, PRKAR2A, PRKAR2B, PRKACA, PRKACB, PRKACG, RYR1, RYR2, RYR3
